perfluorooctane sulfonic acid (part 35 of 39)
Mus musculus, Comparative Toxicogenomics Database, MeSH C076994

- [perfluorooctane sulfonic acid co-treated with Inulin] results in increased expression of TOMM5 mRNA (PMID 36331819)
- [perfluorooctane sulfonic acid co-treated with Pectins] results in increased expression of TOMM5 mRNA (PMID 36331819)
- [perfluorooctane sulfonic acid co-treated with Cellulose] results in decreased expression of TOMM70A mRNA (PMID 36331819)
- [perfluorooctane sulfonic acid co-treated with Cellulose] results in decreased expression of TOP1 mRNA (PMID 36331819)
- [perfluorooctane sulfonic acid co-treated with Inulin] results in decreased expression of TOP1 mRNA (PMID 36331819)
- [perfluorooctane sulfonic acid co-treated with Cellulose] results in increased expression of TOP1MT mRNA (PMID 36331819)
- [perfluorooctane sulfonic acid co-treated with Inulin] results in increased expression of TOP1MT mRNA (PMID 36331819)
- [perfluorooctane sulfonic acid co-treated with Pectins] results in increased expression of TOP1MT mRNA (PMID 36331819)
- [perfluorooctane sulfonic acid co-treated with Cellulose] results in increased expression of TOP2A mRNA (PMID 36331819)
- [perfluorooctane sulfonic acid co-treated with Cellulose] results in decreased expression of TOR1B mRNA (PMID 36331819)
- [perfluorooctane sulfonic acid co-treated with Inulin] results in decreased expression of TOR1B mRNA (PMID 36331819)
- [perfluorooctane sulfonic acid co-treated with Pectins] results in decreased expression of TOR1B mRNA (PMID 36331819)
- [perfluorooctane sulfonic acid co-treated with Cellulose] results in increased expression of TOR2A mRNA (PMID 36331819)
- [perfluorooctane sulfonic acid co-treated with Inulin] results in increased expression of TOR2A mRNA (PMID 36331819)
- [perfluorooctane sulfonic acid co-treated with Pectins] results in increased expression of TOR2A mRNA (PMID 36331819)
- [perfluorooctane sulfonic acid co-treated with Cellulose] results in decreased expression of TOR3A mRNA (PMID 36331819)
- [perfluorooctane sulfonic acid co-treated with Inulin] results in decreased expression of TOR3A mRNA (PMID 36331819)
- [perfluorooctane sulfonic acid co-treated with Pectins] results in decreased expression of TOR3A mRNA (PMID 36331819)
- [perfluorooctane sulfonic acid co-treated with Pectins] results in increased expression of TOX mRNA (PMID 36331819)
- [perfluorooctane sulfonic acid co-treated with Inulin] results in decreased expression of TOX4 mRNA (PMID 36331819)
- [perfluorooctane sulfonic acid co-treated with Cellulose] results in decreased expression of TPBGL mRNA (PMID 36331819)
- [perfluorooctane sulfonic acid co-treated with Cellulose] results in decreased expression of TPCN1 mRNA (PMID 36331819)
- [perfluorooctane sulfonic acid co-treated with Cellulose] results in increased expression of TPCN2 mRNA (PMID 36331819)
- [perfluorooctane sulfonic acid co-treated with Cellulose] results in increased expression of TPD52 mRNA (PMID 36331819)
- [perfluorooctane sulfonic acid co-treated with Pectins] results in increased expression of TPD52L2 mRNA (PMID 36331819)
- [perfluorooctane sulfonic acid co-treated with Cellulose] results in increased expression of TPK1 mRNA (PMID 36331819)
- [perfluorooctane sulfonic acid co-treated with Inulin] results in increased expression of TPK1 mRNA (PMID 36331819)
- [perfluorooctane sulfonic acid co-treated with Pectins] results in increased expression of TPK1 mRNA (PMID 36331819)
- [perfluorooctane sulfonic acid co-treated with Cellulose] results in increased expression of TPM1 mRNA (PMID 36331819)
- [perfluorooctane sulfonic acid co-treated with Pectins] results in increased expression of TPM1 mRNA (PMID 36331819)
- [perfluorooctane sulfonic acid co-treated with Cellulose] results in increased expression of TPM2 mRNA (PMID 36331819)
- [perfluorooctane sulfonic acid co-treated with Inulin] results in increased expression of TPM2 mRNA (PMID 36331819)
- [perfluorooctane sulfonic acid co-treated with Pectins] results in increased expression of TPM2 mRNA (PMID 36331819)
- [perfluorooctane sulfonic acid co-treated with Cellulose] results in increased expression of TPMT mRNA (PMID 36331819)
- [perfluorooctane sulfonic acid co-treated with Inulin] results in increased expression of TPMT mRNA (PMID 36331819)
- [perfluorooctane sulfonic acid co-treated with Pectins] results in increased expression of TPMT mRNA (PMID 36331819)
- [perfluorooctane sulfonic acid co-treated with Pectins] results in decreased expression of TPP1 mRNA (PMID 36331819)
- [perfluorooctane sulfonic acid co-treated with Cellulose] results in decreased expression of TPPP mRNA (PMID 36331819)
- [perfluorooctane sulfonic acid co-treated with Cellulose] results in decreased expression of TPPP3 mRNA (PMID 36331819)
- [perfluorooctane sulfonic acid co-treated with Cellulose] results in increased expression of TPR mRNA (PMID 36331819)
- [perfluorooctane sulfonic acid co-treated with Inulin] results in decreased expression of TPR mRNA (PMID 36331819)
- [perfluorooctane sulfonic acid co-treated with Cellulose] results in increased expression of TPRA1 mRNA (PMID 36331819)
- [perfluorooctane sulfonic acid co-treated with Cellulose] results in increased expression of TPRN mRNA (PMID 36331819)
- [perfluorooctane sulfonic acid co-treated with Cellulose] results in increased expression of TPT1 mRNA (PMID 36331819)
- [perfluorooctane sulfonic acid co-treated with Pectins] results in increased expression of TPT1 mRNA (PMID 36331819)
- [perfluorooctane sulfonic acid co-treated with Cellulose] results in increased expression of TPT1-PS3 mRNA (PMID 36331819)
- [perfluorooctane sulfonic acid co-treated with Pectins] results in increased expression of TPT1-PS3 mRNA (PMID 36331819)
- [perfluorooctane sulfonic acid co-treated with Cellulose] results in decreased expression of TPTE mRNA (PMID 36331819)
- [perfluorooctane sulfonic acid co-treated with Cellulose] results in increased expression of TPX2 mRNA (PMID 36331819)
- [perfluorooctane sulfonic acid co-treated with Cellulose] results in decreased expression of TRA2B mRNA (PMID 36331819)
- [perfluorooctane sulfonic acid co-treated with Pectins] results in decreased expression of TRA2B mRNA (PMID 36331819)
- [perfluorooctane sulfonic acid co-treated with Cellulose] results in increased expression of TRABD2B mRNA (PMID 36331819)
- [perfluorooctane sulfonic acid co-treated with Cellulose] results in decreased expression of TRAF2 mRNA (PMID 36331819)
- [perfluorooctane sulfonic acid co-treated with Cellulose] results in increased expression of TRAF3 mRNA (PMID 36331819)
- [perfluorooctane sulfonic acid co-treated with Cellulose] results in decreased expression of TRAF4 mRNA (PMID 36331819)
- [perfluorooctane sulfonic acid co-treated with Inulin] results in decreased expression of TRAF4 mRNA (PMID 36331819)
- [perfluorooctane sulfonic acid co-treated with Cellulose] results in increased expression of TRAFD1 mRNA (PMID 36331819)
- [perfluorooctane sulfonic acid co-treated with Pectins] results in decreased expression of TRAFD1 mRNA (PMID 36331819)
- [perfluorooctane sulfonic acid co-treated with Cellulose] results in decreased expression of TRAK1 mRNA (PMID 36331819)
- [perfluorooctane sulfonic acid co-treated with Inulin] results in decreased expression of TRAK1 mRNA (PMID 36331819)
- [perfluorooctane sulfonic acid co-treated with Cellulose] results in decreased expression of TRAM2 mRNA (PMID 36331819)
- [perfluorooctane sulfonic acid co-treated with Inulin] results in decreased expression of TRAM2 mRNA (PMID 36331819)
- [perfluorooctane sulfonic acid co-treated with Pectins] results in decreased expression of TRAM2 mRNA (PMID 36331819)
- [perfluorooctane sulfonic acid co-treated with Cellulose] results in increased expression of TRAP1 mRNA (PMID 36331819)
- [perfluorooctane sulfonic acid co-treated with Inulin] results in increased expression of TRAP1 mRNA (PMID 36331819)
- [perfluorooctane sulfonic acid co-treated with Cellulose] results in decreased expression of TRAPPC2 mRNA (PMID 36331819)
- [perfluorooctane sulfonic acid co-treated with Cellulose] results in increased expression of TRAPPC4 mRNA (PMID 36331819)
- [perfluorooctane sulfonic acid co-treated with Cellulose] results in increased expression of TRAPPC6A mRNA (PMID 36331819)
- [perfluorooctane sulfonic acid co-treated with Inulin] results in increased expression of TRAPPC6A mRNA (PMID 36331819)
- [perfluorooctane sulfonic acid co-treated with Pectins] results in increased expression of TRAPPC6A mRNA (PMID 36331819)
- [perfluorooctane sulfonic acid co-treated with Pectins] results in increased expression of TRDMT1 mRNA (PMID 36331819)
- [perfluorooctane sulfonic acid co-treated with Cellulose] results in increased expression of TREH mRNA (PMID 36331819)
- [perfluorooctane sulfonic acid co-treated with Inulin] results in increased expression of TREH mRNA (PMID 36331819)
- [perfluorooctane sulfonic acid co-treated with Cellulose] results in increased expression of TREM2 mRNA (PMID 36331819)
- [perfluorooctane sulfonic acid co-treated with Cellulose] results in increased expression of TREML4 mRNA (PMID 36331819)
- [perfluorooctane sulfonic acid co-treated with Cellulose] results in decreased expression of TRF mRNA (PMID 36331819)
- [perfluorooctane sulfonic acid co-treated with Cellulose] results in decreased expression of TRHDE mRNA (PMID 36331819)
- [perfluorooctane sulfonic acid co-treated with Pectins] results in decreased expression of TRHDE mRNA (PMID 36331819)
- [perfluorooctane sulfonic acid co-treated with Cellulose] results in decreased expression of TRIB1 mRNA (PMID 36331819)
- [perfluorooctane sulfonic acid co-treated with Inulin] results in decreased expression of TRIB1 mRNA (PMID 36331819)
- [perfluorooctane sulfonic acid co-treated with Pectins] results in decreased expression of TRIB1 mRNA (PMID 36331819)
- [perfluorooctane sulfonic acid co-treated with Cellulose] results in increased expression of TRIB3 mRNA (PMID 36331819)
- [perfluorooctane sulfonic acid co-treated with Inulin] results in increased expression of TRIB3 mRNA (PMID 36331819)
- [perfluorooctane sulfonic acid co-treated with Pectins] results in increased expression of TRIB3 mRNA (PMID 36331819)
- [perfluorooctane sulfonic acid co-treated with Pectins] results in decreased expression of TRIM12A mRNA (PMID 36331819)
- [perfluorooctane sulfonic acid co-treated with Cellulose] results in increased expression of TRIM13 mRNA (PMID 36331819)
- [perfluorooctane sulfonic acid co-treated with Cellulose] results in increased expression of TRIM24 mRNA (PMID 36331819)
- [perfluorooctane sulfonic acid co-treated with Cellulose] results in decreased expression of TRIM25 mRNA (PMID 36331819)
- [perfluorooctane sulfonic acid co-treated with Cellulose] results in decreased expression of TRIM30D mRNA (PMID 36331819)
- [perfluorooctane sulfonic acid co-treated with Cellulose] results in decreased expression of TRIM34A mRNA (PMID 36331819)
- [perfluorooctane sulfonic acid co-treated with Cellulose] results in increased expression of TRIM37 mRNA (PMID 36331819)
- [perfluorooctane sulfonic acid co-treated with Inulin] results in increased expression of TRIM37 mRNA (PMID 36331819)
- [perfluorooctane sulfonic acid co-treated with Pectins] results in increased expression of TRIM39 mRNA (PMID 36331819)
- [perfluorooctane sulfonic acid co-treated with Cellulose] results in decreased expression of TRIM44 mRNA (PMID 36331819)
- [perfluorooctane sulfonic acid co-treated with Cellulose] results in increased expression of TRIM45 mRNA (PMID 36331819)
- [perfluorooctane sulfonic acid co-treated with Inulin] results in decreased expression of TRIM47 mRNA (PMID 36331819)
- [perfluorooctane sulfonic acid co-treated with Cellulose] results in decreased expression of TRIM56 mRNA (PMID 36331819)
- [perfluorooctane sulfonic acid co-treated with Inulin] results in decreased expression of TRIM56 mRNA (PMID 36331819)
- [perfluorooctane sulfonic acid co-treated with Cellulose] results in increased expression of TRIM59 mRNA (PMID 36331819)
- [perfluorooctane sulfonic acid co-treated with Cellulose] results in decreased expression of TRIM80 mRNA (PMID 36331819)
- [perfluorooctane sulfonic acid co-treated with Cellulose] results in increased expression of TRIOBP mRNA (PMID 36331819)
- [perfluorooctane sulfonic acid co-treated with Pectins] results in decreased expression of TRIP10 mRNA (PMID 36331819)
- [perfluorooctane sulfonic acid co-treated with Cellulose] results in decreased expression of TRIP12 mRNA (PMID 36331819)
- [perfluorooctane sulfonic acid co-treated with Inulin] results in increased expression of TRIT1 mRNA (PMID 36331819)
- [perfluorooctane sulfonic acid co-treated with Pectins] results in decreased expression of TRMT13 mRNA (PMID 36331819)
- [perfluorooctane sulfonic acid co-treated with Cellulose] results in increased expression of TRMT2A mRNA (PMID 36331819)
- [perfluorooctane sulfonic acid co-treated with Cellulose] results in decreased expression of TRMT2B mRNA (PMID 36331819)
- [perfluorooctane sulfonic acid co-treated with Pectins] results in decreased expression of TRMT6 mRNA (PMID 36331819)
- [perfluorooctane sulfonic acid co-treated with Inulin] results in increased expression of TRNAU1AP mRNA (PMID 36331819)
- [perfluorooctane sulfonic acid co-treated with Cellulose] results in increased expression of TRP53 mRNA (PMID 36331819)
- [perfluorooctane sulfonic acid co-treated with Inulin] results in decreased expression of TRP53BP2 mRNA (PMID 36331819)
- [perfluorooctane sulfonic acid co-treated with Cellulose] results in increased expression of TRP53I11 mRNA (PMID 36331819)
- [perfluorooctane sulfonic acid co-treated with Cellulose] results in decreased expression of TRP53INP2 mRNA (PMID 36331819)
- [perfluorooctane sulfonic acid co-treated with Inulin] results in decreased expression of TRP53INP2 mRNA (PMID 36331819)
- [perfluorooctane sulfonic acid co-treated with Pectins] results in decreased expression of TRP53INP2 mRNA (PMID 36331819)
- [perfluorooctane sulfonic acid co-treated with Inulin] results in decreased expression of TRP53RKB mRNA (PMID 36331819)
- [perfluorooctane sulfonic acid co-treated with Pectins] results in decreased expression of TRPC4AP mRNA (PMID 36331819)
- [perfluorooctane sulfonic acid co-treated with Cellulose] results in increased expression of TRPM4 mRNA (PMID 36331819)
- [perfluorooctane sulfonic acid co-treated with Inulin] results in increased expression of TRPM4 mRNA (PMID 36331819)
- [perfluorooctane sulfonic acid co-treated with Pectins] results in increased expression of TRPM4 mRNA (PMID 36331819)
- [perfluorooctane sulfonic acid co-treated with Cellulose] results in decreased expression of TRPM5 mRNA (PMID 36331819)
- [perfluorooctane sulfonic acid co-treated with Pectins] results in increased expression of TSACC mRNA (PMID 36331819)
- [perfluorooctane sulfonic acid co-treated with Cellulose] results in decreased expression of TSC1 mRNA (PMID 36331819)
- [perfluorooctane sulfonic acid co-treated with Cellulose] results in decreased expression of TSC2 mRNA (PMID 36331819)
- [perfluorooctane sulfonic acid co-treated with Cellulose] results in decreased expression of TSC22D1 mRNA (PMID 36331819)
- [perfluorooctane sulfonic acid co-treated with Inulin] results in decreased expression of TSC22D1 mRNA (PMID 36331819)
- [perfluorooctane sulfonic acid co-treated with Pectins] results in decreased expression of TSC22D1 mRNA (PMID 36331819)
- [perfluorooctane sulfonic acid co-treated with Cellulose] results in decreased expression of TSC22D3 mRNA (PMID 36331819)
- [perfluorooctane sulfonic acid co-treated with Inulin] results in decreased expression of TSC22D3 mRNA (PMID 36331819)
- [perfluorooctane sulfonic acid co-treated with Pectins] results in decreased expression of TSC22D3 mRNA (PMID 36331819)
- [perfluorooctane sulfonic acid co-treated with Cellulose] results in increased expression of TSEN54 mRNA (PMID 36331819)
- [perfluorooctane sulfonic acid co-treated with Pectins] results in increased expression of TSEN54 mRNA (PMID 36331819)
- [perfluorooctane sulfonic acid co-treated with Cellulose] results in increased expression of TSFM mRNA (PMID 36331819)
- [perfluorooctane sulfonic acid co-treated with Cellulose] results in increased expression of TSKU mRNA (PMID 36331819)
- [perfluorooctane sulfonic acid co-treated with Inulin] results in increased expression of TSKU mRNA (PMID 36331819)
- [perfluorooctane sulfonic acid co-treated with Pectins] results in increased expression of TSKU mRNA (PMID 36331819)
- [perfluorooctane sulfonic acid co-treated with Cellulose] results in decreased expression of TSN mRNA (PMID 36331819)
- [perfluorooctane sulfonic acid co-treated with Cellulose] results in decreased expression of TSPAN12 mRNA (PMID 36331819)
- [perfluorooctane sulfonic acid co-treated with Pectins] results in decreased expression of TSPAN14 mRNA (PMID 36331819)
- [perfluorooctane sulfonic acid co-treated with Cellulose] results in increased expression of TSPAN15 mRNA (PMID 36331819)
- [perfluorooctane sulfonic acid co-treated with Cellulose] results in increased expression of TSPAN17 mRNA (PMID 36331819)
- [perfluorooctane sulfonic acid co-treated with Cellulose] results in increased expression of TSPAN3 mRNA (PMID 36331819)
- [perfluorooctane sulfonic acid co-treated with Cellulose] results in decreased expression of TSPAN31 mRNA (PMID 36331819)
- [perfluorooctane sulfonic acid co-treated with Inulin] results in decreased expression of TSPAN31 mRNA (PMID 36331819)
- [perfluorooctane sulfonic acid co-treated with Pectins] results in decreased expression of TSPAN31 mRNA (PMID 36331819)
- [perfluorooctane sulfonic acid co-treated with Cellulose] results in decreased expression of TSPAN33 mRNA (PMID 36331819)
- [perfluorooctane sulfonic acid co-treated with Pectins] results in decreased expression of TSPAN33 mRNA (PMID 36331819)
- [perfluorooctane sulfonic acid co-treated with Inulin] results in increased expression of TSPAN4 mRNA (PMID 36331819)
- [perfluorooctane sulfonic acid co-treated with Inulin] results in decreased expression of TSPAN8 mRNA (PMID 36331819)
- [perfluorooctane sulfonic acid co-treated with Cellulose] results in increased expression of TSPO mRNA (PMID 36331819)
- [perfluorooctane sulfonic acid co-treated with Pectins] results in increased expression of TSPO mRNA (PMID 36331819)
- [perfluorooctane sulfonic acid co-treated with Cellulose] results in decreased expression of TSPYL4 mRNA (PMID 36331819)
- [perfluorooctane sulfonic acid co-treated with Inulin] results in increased expression of TSPYL5 mRNA (PMID 36331819)
- [perfluorooctane sulfonic acid co-treated with Cellulose] results in increased expression of TSR2 mRNA (PMID 36331819)
- [perfluorooctane sulfonic acid co-treated with Inulin] results in increased expression of TSR2 mRNA (PMID 36331819)
- [perfluorooctane sulfonic acid co-treated with Pectins] results in increased expression of TSR2 mRNA (PMID 36331819)
- [perfluorooctane sulfonic acid co-treated with Cellulose] results in decreased expression of TSSC4 mRNA (PMID 36331819)
- [perfluorooctane sulfonic acid co-treated with Inulin] results in decreased expression of TSSC4 mRNA (PMID 36331819)
- [perfluorooctane sulfonic acid co-treated with Pectins] results in decreased expression of TSSC4 mRNA (PMID 36331819)
- [perfluorooctane sulfonic acid co-treated with Cellulose] results in increased expression of TSSK4 mRNA (PMID 36331819)
- [perfluorooctane sulfonic acid co-treated with Cellulose] results in increased expression of TSTD1 mRNA (PMID 36331819)
- [perfluorooctane sulfonic acid co-treated with Inulin] results in decreased expression of TSTD1 mRNA (PMID 36331819)
- [perfluorooctane sulfonic acid co-treated with Inulin] results in decreased expression of TTBK1 mRNA (PMID 36331819)
- [perfluorooctane sulfonic acid co-treated with Pectins] results in decreased expression of TTBK1 mRNA (PMID 36331819)
- [perfluorooctane sulfonic acid co-treated with Cellulose] results in increased expression of TTC1 mRNA (PMID 36331819)
- [perfluorooctane sulfonic acid co-treated with Cellulose] results in decreased expression of TTC14 mRNA (PMID 36331819)
- [perfluorooctane sulfonic acid co-treated with Cellulose] results in decreased expression of TTC17 mRNA (PMID 36331819)
- [perfluorooctane sulfonic acid co-treated with Inulin] results in decreased expression of TTC17 mRNA (PMID 36331819)
- [perfluorooctane sulfonic acid co-treated with Pectins] results in increased expression of TTC23 mRNA (PMID 36331819)
- [perfluorooctane sulfonic acid co-treated with Cellulose] results in increased expression of TTC27 mRNA (PMID 36331819)
- [perfluorooctane sulfonic acid co-treated with Cellulose] results in increased expression of TTC32 mRNA (PMID 36331819)
- [perfluorooctane sulfonic acid co-treated with Cellulose] results in increased expression of TTC39A mRNA (PMID 36331819)
- [perfluorooctane sulfonic acid co-treated with Pectins] results in increased expression of TTC39A mRNA (PMID 36331819)
- [perfluorooctane sulfonic acid co-treated with Inulin] results in increased expression of TTC39B mRNA (PMID 36331819)
- [perfluorooctane sulfonic acid co-treated with Cellulose] results in decreased expression of TTC39C mRNA (PMID 36331819)
- [perfluorooctane sulfonic acid co-treated with Pectins] results in decreased expression of TTC39C mRNA (PMID 36331819)
- [perfluorooctane sulfonic acid co-treated with Cellulose] results in decreased expression of TTC7B mRNA (PMID 36331819)
- [perfluorooctane sulfonic acid co-treated with Pectins] results in decreased expression of TTI2 mRNA (PMID 36331819)
- [perfluorooctane sulfonic acid co-treated with Cellulose] results in increased expression of TTK mRNA (PMID 36331819)
- [perfluorooctane sulfonic acid co-treated with Inulin] results in increased expression of TTLL1 mRNA (PMID 36331819)
- [perfluorooctane sulfonic acid co-treated with Cellulose] results in increased expression of TTLL12 mRNA (PMID 36331819)
- [perfluorooctane sulfonic acid co-treated with Cellulose] results in decreased expression of TTLL4 mRNA (PMID 36331819)
- [perfluorooctane sulfonic acid co-treated with Cellulose] results in increased expression of TTLL7 mRNA (PMID 36331819)
- [perfluorooctane sulfonic acid co-treated with Cellulose] results in decreased expression of TTLL8 mRNA (PMID 36331819)
- [perfluorooctane sulfonic acid co-treated with Cellulose] results in decreased expression of TTPA mRNA (PMID 36331819)
- [perfluorooctane sulfonic acid co-treated with Cellulose] results in decreased expression of TTPAL mRNA (PMID 36331819)
- [perfluorooctane sulfonic acid co-treated with Inulin] results in decreased expression of TTPAL mRNA (PMID 36331819)
- [perfluorooctane sulfonic acid co-treated with Cellulose] results in decreased expression of TTR mRNA (PMID 36331819)
- [perfluorooctane sulfonic acid co-treated with Pectins] results in decreased expression of TTR mRNA (PMID 36331819)
- [perfluorooctane sulfonic acid co-treated with Cellulose] results in decreased expression of TTYH1 mRNA (PMID 36331819)
- [perfluorooctane sulfonic acid co-treated with Pectins] results in decreased expression of TTYH1 mRNA (PMID 36331819)
- [perfluorooctane sulfonic acid co-treated with Inulin] results in decreased expression of TUBA1A mRNA (PMID 36331819)
- [perfluorooctane sulfonic acid co-treated with Cellulose] results in increased expression of TUBA1B mRNA (PMID 36331819)
- [perfluorooctane sulfonic acid co-treated with Cellulose] results in increased expression of TUBA1C mRNA (PMID 36331819)
- [perfluorooctane sulfonic acid co-treated with Cellulose] results in increased expression of TUBA4A mRNA (PMID 36331819)
- [perfluorooctane sulfonic acid co-treated with Pectins] results in increased expression of TUBA8 mRNA (PMID 36331819)
- [perfluorooctane sulfonic acid co-treated with Cellulose] results in increased expression of TUBB2A mRNA (PMID 36331819)
- [perfluorooctane sulfonic acid co-treated with Inulin] results in decreased expression of TUBB2A mRNA (PMID 36331819)
- [perfluorooctane sulfonic acid co-treated with Cellulose] results in increased expression of TUBB4B mRNA (PMID 36331819)
- [perfluorooctane sulfonic acid co-treated with Pectins] results in increased expression of TUBB4B mRNA (PMID 36331819)
- [perfluorooctane sulfonic acid co-treated with Cellulose] results in increased expression of TUBB5 mRNA (PMID 36331819)
- [perfluorooctane sulfonic acid co-treated with Cellulose] results in increased expression of TUBB6 mRNA (PMID 36331819)
- [perfluorooctane sulfonic acid co-treated with Inulin] results in decreased expression of TUBB6 mRNA (PMID 36331819)
- [perfluorooctane sulfonic acid co-treated with Pectins] results in increased expression of TUBB6 mRNA (PMID 36331819)
- [perfluorooctane sulfonic acid co-treated with Cellulose] results in increased expression of TUFM mRNA (PMID 36331819)
- [perfluorooctane sulfonic acid co-treated with Inulin] results in decreased expression of TUG1 mRNA (PMID 36331819)
- [perfluorooctane sulfonic acid co-treated with Pectins] results in decreased expression of TUG1 mRNA (PMID 36331819)
- [perfluorooctane sulfonic acid co-treated with Cellulose] results in decreased expression of TULP4 mRNA (PMID 36331819)
- [perfluorooctane sulfonic acid co-treated with Cellulose] results in decreased expression of TUT7 mRNA (PMID 36331819)
- [perfluorooctane sulfonic acid co-treated with Pectins] results in increased expression of TVP23B mRNA (PMID 36331819)
- [perfluorooctane sulfonic acid co-treated with Cellulose] results in decreased expression of TWSG1 mRNA (PMID 36331819)
- [perfluorooctane sulfonic acid co-treated with Cellulose] results in decreased expression of TXLNA mRNA (PMID 36331819)
- [perfluorooctane sulfonic acid co-treated with Pectins] results in decreased expression of TXLNA mRNA (PMID 36331819)
- [perfluorooctane sulfonic acid co-treated with Cellulose] results in decreased expression of TXLNG mRNA (PMID 36331819)
- [perfluorooctane sulfonic acid co-treated with Cellulose] results in increased expression of TXN1 mRNA (PMID 36331819)
- [perfluorooctane sulfonic acid co-treated with Inulin] results in increased expression of TXN1 mRNA (PMID 36331819)
- [perfluorooctane sulfonic acid co-treated with Pectins] results in increased expression of TXN1 mRNA (PMID 36331819)
- [perfluorooctane sulfonic acid co-treated with Cellulose] results in increased expression of TXN2 mRNA (PMID 36331819)
- [perfluorooctane sulfonic acid co-treated with Inulin] results in decreased expression of TXNDC11 mRNA (PMID 36331819)
- [perfluorooctane sulfonic acid co-treated with Cellulose] results in decreased expression of TXNDC15 mRNA (PMID 36331819)
- [perfluorooctane sulfonic acid co-treated with Inulin] results in increased expression of TXNDC17 mRNA (PMID 36331819)
- [perfluorooctane sulfonic acid co-treated with Pectins] results in decreased expression of TXNDC5 mRNA (PMID 36331819)
- [perfluorooctane sulfonic acid co-treated with Cellulose] results in increased expression of TXNDC9 mRNA (PMID 36331819)
- [perfluorooctane sulfonic acid co-treated with Inulin] results in decreased expression of TXNIP mRNA (PMID 36331819)
- [perfluorooctane sulfonic acid co-treated with Cellulose] results in increased expression of TXNL1 mRNA (PMID 36331819)
- [perfluorooctane sulfonic acid co-treated with Pectins] results in increased expression of TXNL1 mRNA (PMID 36331819)
- [perfluorooctane sulfonic acid co-treated with Cellulose] results in increased expression of TXNRD1 mRNA (PMID 36331819)
- [perfluorooctane sulfonic acid co-treated with Cellulose] results in decreased expression of TYMP mRNA (PMID 36331819)
- [perfluorooctane sulfonic acid co-treated with Cellulose] results in increased expression of TYROBP mRNA (PMID 36331819)
- [perfluorooctane sulfonic acid co-treated with Cellulose] results in increased expression of TYSND1 mRNA (PMID 36331819)
- [perfluorooctane sulfonic acid co-treated with Inulin] results in increased expression of TYSND1 mRNA (PMID 36331819)
- [perfluorooctane sulfonic acid co-treated with Cellulose] results in increased expression of TYW1 mRNA (PMID 36331819)
- [perfluorooctane sulfonic acid co-treated with Inulin] results in increased expression of TYW1 mRNA (PMID 36331819)
- [perfluorooctane sulfonic acid co-treated with Inulin] results in decreased expression of TYW5 mRNA (PMID 36331819)
- [perfluorooctane sulfonic acid co-treated with Pectins] results in decreased expression of U2AF2 mRNA (PMID 36331819)
- [perfluorooctane sulfonic acid co-treated with Pectins] results in decreased expression of U2SURP mRNA (PMID 36331819)
- [perfluorooctane sulfonic acid co-treated with Cellulose] results in increased expression of UAP1L1 mRNA (PMID 36331819)
- [perfluorooctane sulfonic acid co-treated with Inulin] results in increased expression of UAP1L1 mRNA (PMID 36331819)
- [perfluorooctane sulfonic acid co-treated with Pectins] results in increased expression of UAP1L1 mRNA (PMID 36331819)
- [perfluorooctane sulfonic acid co-treated with Cellulose] results in decreased expression of UBA1 mRNA (PMID 36331819)
- [perfluorooctane sulfonic acid co-treated with Inulin] results in decreased expression of UBA1 mRNA (PMID 36331819)
- [perfluorooctane sulfonic acid co-treated with Pectins] results in decreased expression of UBA1 mRNA (PMID 36331819)
